Pathway: 2-deoxy-D-ribose 1-phosphate degradation
Organism: Aeromonas salmonicida (strain A449)

Class: Carbohydrate degradation

Sub-pathway: D-glyceraldehyde 3-phosphate and acetaldehyde from 2-deoxy-alpha-D-ribose 1-phosphate
Step 1 of 2: Phosphopentomutase, gene deoB (ASA_3653), UniProt A4SRU2, EC 5.4.2.7
  2-deoxy-alpha-D-ribose 1-phosphate = 2-deoxy-D-ribose 5-phosphate [RHEA:27658]
  alpha-D-ribose 1-phosphate = D-ribose 5-phosphate [RHEA:18793]
  Cofactors: Mn(2+)
  Location: Cytoplasm
  Function: Isomerase that catalyzes the conversion of deoxy-ribose 1-phosphate (dRib-1-P) and ribose 1-phosphate (Rib-1-P) to deoxy-ribose 5-phosphate (dRib-5-P) and ribose 5-phosphate (Rib-5-P), respectively.
  Evidence for the pathway: by sequence model
Step 2 of 2: Deoxyribose-phosphate aldolase, gene deoC (ASA_3655), UniProt A4SRU4, EC 4.1.2.4
  2-deoxy-D-ribose 5-phosphate = D-glyceraldehyde 3-phosphate + acetaldehyde [RHEA:12821]
  Location: Cytoplasm
  Function: Catalyzes a reversible aldol reaction between acetaldehyde and D-glyceraldehyde 3-phosphate to generate 2-deoxy-D-ribose 5-phosphate.
  Evidence for the pathway: by sequence model
